Pathway figure: Regulation of proliferation, cell competition, and cellular growth by the Drosophila JAK-STAT pathway
Paper: Regulation of proliferation, cell competition, and cellular growth by the Drosophila JAK-STAT pathway. Tamara Zoranovic, et al. JAKSTAT. 2013 Jul 1;2(3):e25408. PMC3772117, F3
Candidate Drosophila melanogaster genes, from OCR of the figure and alias matching: rp, tt, yki

Caption: Figure 3. Super-competitors. Super-competitor status can be confirmed by sustained activation of Wg signaling through β-catenin/Armadillo (β-Cat/Arm) or of JAK-STAT signaling (STATP). It can also be achieved through increased ribosome biogenesis, increased Yki expression, which activates the dmyc gene, or through increased dMyc levels. All of these lead to cells (super-competitors) that non-autonomously induce death of neighboring wild-type cells (losers).
